Organism: Homo sapiens
Source: DisGeNet, disease

Members (4):
1. CASP8, FAS, FASLG, NRAS

Category: Autoimmune Lymphoproliferative Syndrome Type 1, Autosomal Dominant